Organism: Mus musculus
Source: CORUM
Cell line: brain
Purification: affinity chromatography technologies
Reference: PMID 24668814

Subunits (2):
- Kif5a (kinesin family member 5A): Kinesin heavy chain isoform 5A
- Zfyve27 (zinc finger, FYVE domain containing 27): Protrudin

Complex: Spg33-Kif5a complex
Protrudin is an integral membrane protein that regulates polarized vesicular trafficking in neurons. It possesses a hairpin domain and interacts with HSP-related proteins including myelin proteolipid protein 1 (SPG2), atlastin-1 (SPG3A), REEP1 (SPG31), REEP5 (similar to REEP1), Kif5A (SPG10), Kif5B, Kif5C, andreticulon 1, 3, and 4 (similar to reticulon 2, SPG12). Membrane topology analysis indicated that one of three hydrophobic segments of protrudin forms a hydrophobic hairpin domain similar to those of other SPG proteins. Protrudin was found to localize predominantly to the tubular endoplasmic reticulum (ER), and forced expression of protrudin promoted the formation and stabilization of the tubular ER network. Protrudin facilitates the interaction of Kif5 with Rab11, VAP family proteins, Surf4, and reticulon proteins, suggesting that it serves as an adaptor protein and that the protrudin-Kif5 complex contributes to the transport of these proteins in neurons.
Synonyms: Zfyve27-Kif5a complex; Protrudin-Spg10 complex
Functions: endoplasmic reticulum; endoplasmic reticulum tubular network assembly; endoplasmic reticulum tubular network maintenance; vesicle-mediated transport
Disease: The protrudin gene (ZFYVE27) is mutated in a subset of human individuals with hereditary spastic paraplegia (HSP), and protrudin is therefore also referred to as spastic paraplegia 33 (SPG33). It is suggested that protrudin contributes to the regulation of ER morphology and function, and that its deregulation by mutation is a causative defect in HSP.
